ZBTB33
Organism: Homo sapiens
Identifier: Q86T24
Protein name: Transcriptional regulator Kaiso

Regulation collected from pathway and interaction resources:
- CTNND1 (Catenin delta-1) inhibits ZBTB33 [BioGRID, HINT, HPRD, HuRI, Lit-BM-17, Wang; PMID 15548582, 20382170, 22276175, 24498333, 10207085, 21670201, 33961781, 15564377, 19615783]
- ATM (Serine-protein kinase ATM) acts on ZBTB33 [SPIKE; PMID 17525332]
- FOXP3 (Forkhead box protein P3) regulates transcription of ZBTB33 [HTRIdb; PMID 20554955]
- Binding partners, no direction known: NCOR1 [BioGRID, HINT, HPRD, SPIKE; PMID 36786995, 14527417, 16713569]; SUMO2 [HINT, HuRI; PMID 19394292, 32786267]; TRIML2 [HINT, IntAct; PMID 26496610, 33961781, 32296183]

Intercellular roles and location: intracellular